Pathway: IMP biosynthesis via salvage pathway
Organism: Methanosphaerula palustris (strain ATCC BAA-1556 / DSM 19958 / E1-9c)

Class: Purine metabolism

Sub-pathway: IMP from hypoxanthine
Step 1 of 1: Hypoxanthine/guanine phosphoribosyltransferase, gene hpt (Mpal_2081), UniProt B8GDM8, EC 2.4.2.8
  IMP + diphosphate = hypoxanthine + 5-phospho-alpha-D-ribose 1-diphosphate [RHEA:17973]
  GMP + diphosphate = guanine + 5-phospho-alpha-D-ribose 1-diphosphate [RHEA:25424]
  Location: Cytoplasm
  Function: Catalyzes a salvage reaction resulting in the formation of IMP that is energically less costly than de novo synthesis.
  Evidence for the pathway: by sequence model
